Illustration of AHR activity in pituitary cells
Aryl hydrocarbon receptor (AHR) is a potential tumour suppressor in pituitary adenomas. R Formosa, et al. Endocr Relat Cancer. 2017 Aug;24(8):445-457. PMC5541251, F6

Illustration of AHR activity in pituitary cells. The AHR may act through two pathways in the pituitary cells which can either be distinct in activity or influence each other by sequestering AHR protein. Pathway 1 illustrates the standard canonical xenobiotic signaling by AHR which is activated by exogenous or endogenous ligands to translocate to the nucleus together with ARNT and transcribe target genes such as CYP1A1, AHR among others. The second pathway involves the influence of AHR on cell cycle regulators. Through its interaction with Rb protein, AHR is able to maintain it in its hypo-phosphorylated state where it inhibits E2F activity and hence represses cell cycle progression. Alternatively, AHR may also increase expression of CDKN1A and CDKN1B genes resulting in increased p21 and p27 protein levels which also repress cyclin/CDK activity and maintain the hypo-phosphorylated state of Rb, thereby also reducing cell cycle progression.

Candidate Homo sapiens genes, from OCR of the figure and alias matching: AHR, AIP, ARNT, CYP1A1, AHRR, CDKN1A, CDKN1B, TF
